bifendate
Mus musculus, Comparative Toxicogenomics Database, MeSH C465548

Bifendate analog results in decreased expression of mRNA:
- Acta2, Col1a1, Tgfb1 (PMID 31932644)

Bifendate analog results in decreased expression of protein:
- Acta2, Col1a1, Tgfb1 (PMID 31932644)

Interactions in context:
- bifendate inhibits the reaction [Glycosides results in decreased activity of CAT protein] (PMID 26763404)
- bifendate inhibits the reaction [lei gong teng analog results in decreased activity of CAT protein] (PMID 26763404)
- bifendate inhibits the reaction [Carbon Tetrachloride results in increased activity of GPT protein] (PMID 24975834)
- bifendate inhibits the reaction [Glycosides results in increased activity of GPT protein] (PMID 26763404)
- bifendate inhibits the reaction [lei gong teng analog results in increased activity of GPT protein] (PMID 26763404)
- bifendate inhibits the reaction [Glycosides results in decreased expression of IL10 protein] (PMID 26763404)
- bifendate inhibits the reaction [lei gong teng analog results in decreased expression of IL10 protein] (PMID 26763404)
- bifendate inhibits the reaction [Carbon Tetrachloride results in increased expression of IL6 protein] (PMID 24975834)
- bifendate inhibits the reaction [Carbon Tetrachloride results in increased activity of NOS2 protein] (PMID 24975834)
- bifendate inhibits the reaction [Carbon Tetrachloride results in increased expression of PTGS2 protein] (PMID 24975834)
- bifendate inhibits the reaction [Carbon Tetrachloride results in increased phosphorylation of RELA protein] (PMID 24975834)
- bifendate inhibits the reaction [Glycosides results in decreased expression of TGFB1 mRNA] (PMID 26763404)
- bifendate inhibits the reaction [lei gong teng analog results in decreased expression of TGFB1 mRNA] (PMID 26763404)
- bifendate inhibits the reaction [Carbon Tetrachloride results in increased expression of TNF protein] (PMID 24975834)
- bifendate inhibits the reaction [Glycosides results in increased expression of TNF protein] (PMID 26763404)
- bifendate inhibits the reaction [lei gong teng analog results in increased expression of TNF protein] (PMID 26763404)

Effects on cell and tissue processes:
- bifendate inhibits the reaction [Glycosides results in decreased glutathione biosynthetic process], in Liver (PMID 26763404)
- bifendate inhibits the reaction [lei gong teng results in decreased glutathione biosynthetic process], in Liver (PMID 26763404)
- bifendate inhibits the reaction [Carbon Tetrachloride results in decreased glutathione peroxidase activity], in Liver (PMID 24975834)
- bifendate inhibits the reaction [Carbon Tetrachloride results in decreased glutathione peroxidase activity], in Serum (PMID 24975834)
- bifendate inhibits the reaction [Glycosides results in decreased glutathione peroxidase activity], in Liver (PMID 26763404)
- bifendate inhibits the reaction [lei gong teng analog results in decreased glutathione peroxidase activity], in Liver (PMID 26763404)
- bifendate inhibits the reaction [Glycosides results in decreased glutathione transferase activity], in Liver (PMID 26763404)
- bifendate inhibits the reaction [lei gong teng analog results in decreased glutathione transferase activity], in Liver (PMID 26763404)
- bifendate inhibits the reaction [Carbon Tetrachloride results in increased lipid catabolic process], in Liver (PMID 24975834)
- bifendate inhibits the reaction [Carbon Tetrachloride results in increased lipid catabolic process], in Serum (PMID 24975834)
- bifendate inhibits the reaction [Glycosides results in increased lipid catabolic process], in Liver (PMID 26763404)
- bifendate inhibits the reaction [lei gong teng analog results in increased lipid catabolic process], in Liver (PMID 26763404)
- bifendate analog results in increased negative regulation of SMAD protein signal transduction, in Hepatic Stellate Cells, Cells, Cultured (PMID 31932644)
- bifendate inhibits the reaction [Carbon Tetrachloride results in increased nitric oxide biosynthetic process], in Liver (PMID 24975834)
- bifendate inhibits the reaction [Carbon Tetrachloride results in increased nitric oxide biosynthetic process], in Serum (PMID 24975834)
- bifendate inhibits the reaction [Carbon Tetrachloride results in decreased superoxide dismutase activity], in Liver (PMID 24975834)
- bifendate inhibits the reaction [Carbon Tetrachloride results in decreased superoxide dismutase activity], in Serum (PMID 24975834)
- bifendate inhibits the reaction [Glycosides results in decreased superoxide dismutase activity], in Liver (PMID 26763404)
- bifendate inhibits the reaction [lei gong teng analog results in decreased superoxide dismutase activity], in Liver (PMID 26763404)
